# The Pseudorabies Virus Protein UL56 (UL56) Family (TC 9.B.350)

Transporter Classification Database family. Class 9: Incompletely Characterized Transport Systems; subclass 9.B: Putative transport proteins. 4 transport systems.

9.B.350.1.1  The pseudorabies virus UL56 protein of 234 aas and one C-terminal leucine-rich TMS. See family description (Lyu and Cai 2019).
  Example: UL56 of Human herpesvirus 1 (HHV-1) (Human herpes simplex virus 1)
  Protein: G8HBH1 - Membrane protein UL56 - Human herpesvirus 1 (HHV-1) - 1 TMS

9.B.350.1.2  Membrane protein of 292 aas and one C-terminal TMS
  Example: Membrane protein of Pteropus lylei-associated α-herpesvirus
  Protein: BBM13229.1 - membrane protein - Pteropus lylei-associated alphaherpesvirus - 1 TMS

9.B.350.1.3  Protein UL56 of 233 aas and one C-terminal TM
  Example: Protein UL56 of human alpha-herpesvirus 1 strain HFEM
  Protein: UL56 (P36297) - Protein UL56 - Human herpesvirus 1 (strain HFEM) (HHV-1) (Human herpes simplex virus 1) - 1 TMS

9.B.350.1.4  Membrane protein UL56 of 287 aas and 1 C-terminal TM
  Example: UL56 of Fruit bat alphaherpesvirus 1
  Protein: YP_009042119.1 - membrane protein UL56 - Fruit bat alphaherpesvirus 1 - 1 TMS